hesperitin glycoside biosynthesis

Source: MetaCyc pathway diagram

Identifier: PWY-5105

Processes:
1. (2S)-eriodictyol + SAM => H+ + (2S)-hesperetin + SAH
   catalysed by: AT4G26220
2. (2S)-hesperetin + UDP-α-D-glucose => hesperitin-7-O-β-D-glucoside + UDP
   catalysed by: flavanone 7-O-glucosyltransferase; flavanone 7-O-glucosyltransferase (inhibited by UDP)
3. hesperitin-7-O-β-D-glucoside + UDP-β-L-rhamnose => hesperidin + H+ + UDP
   catalysed by: 1,2 rhamnosyltransferase
4. hesperitin-7-O-β-D-glucoside + UDP-β-L-rhamnose => neohesperidin + UDP + H+
   catalysed by: flavanone 7-O-glucoside-6"-O-rhamnosyltransferase
